Calcitonin-CTR-Gs/PKA inhibition of osteoclast bone resorption (Human)
GO-CAM causal activity model. Organism: Homo sapiens.
2026-10-05: CALCA hormone activity and CALCR receptor activity placed in adenylate cyclase-activating GPCR signaling pathway (GO:0007189) part of negative regulation of bone resorption; the PLC-activating GPCR pathway (and its negative regulation of ossification parent, left over from the removed S1P arm) was removed from CALCA. Evidence: human osteoclast-like cells, CT-sensitive adenylate cyclase (PMID:11014233, abstract only); human CTR isoforms stimulate cAMP (PMID:7619207, abstract); wild-type human CTR Gs-mediated cAMP with sCT (PMID:28437792, full text); human osteoclasts, CT inhibits resorption and db-cAMP mimics it (PMID:17241109, abstract). Caveat: PMID:11014233 reports that in human osteoclast-like cells PKC activators, not PKA activators, reproduced CT inhibition of resorption.
2026-10-05: PKA effectors added from Kajiya et al. 2003 (PMID:12632184, full text, rat resorbing osteoclasts): calcitonin inhibits H+ extrusion by bafilomycin-sensitive V-ATPase and amiloride/EIPA-sensitive NHE (NHE-1 immunostained); mimicked by forskolin/db-cAMP, blocked by H-89/Rp-cAMPs, not PKC- or Ca2+-dependent; transporter protein levels unchanged. Edges PRKACA -causally upstream of, negative effect-> V-ATPase and -> SLC9A1 (mechanism, e.g. direct phosphorylation, not shown). V-ATPase enabler is the GO complex term GO:0033181 (plasma membrane proton-transporting V-type ATPase complex), no subunit specified: the antibody did not identify the a-subunit isoform (ComplexPortal IDs not used; TCIRG1/a3 not added because no experimental complex-membership annotation exists). Role in bone resorption: IMP PMID:31567691 (human TCIRG1-mutant iPSC osteoclasts). V-ATPase MF/location entered as IC (no human direct assay cited). Bone-formation arm: Calcr+/- mice have increased bone formation with normal osteoclast number (Dacquin et al. 2004, PMID:14970190, full text); CT/aCGRP-/- mice have increased bone formation (Hoff et al. 2002, PMID:12488435, abstract only) - consistent with existing ISS (MGI:MGI:101950). Background review: Lerner 2006 J Musculoskelet Neuronal Interact 6:87-95.
2026-10-06: Evidence copied from production model gomodel:66b5638000001772 (Signaling by Calcitonin mediated by CALCA/CT ligand activating CALCR receptor (Human)) onto matching edges: PMID:35324283 (CALCA/CALCR enabled by, has input CALCR, has input GNAS, part of AC-activating GPCR signaling), PMID:18057382 (CT in extracellular region), PMID:17110384 (GNAS enabled by, part of AC-activating GPCR signaling), PMID:12135370 (Galphas at plasma membrane; production uses cytoplasmic side of plasma membrane). Not copied: PMID:32296767 (adrenomedullin receptors) and PMID:37963465 (TAAR1) - abstracts do not address CT/CTR; NAS PMID:7588285 (CTR location already IDA); ADCY6 step (PMID:17916776, 23842570) not in this model.
Resorption arm: CALCR directly activates Gs (GNAS; cryo-EM of wild-type human CTR-Galphas-beta1-gamma2, PMID:28437792; adenylate cyclase coupling PMID:1331173), causally upstream of PKA (PRKACA) in negative regulation of bone resorption. PKA requirement: mouse osteoclast-like cells (PMID:8895334), rat osteoclast H+ extrusion (PMID:12632184), human odontoclasts (PMID:14691681), entered as IC because no PKA isoform was identified; PRKACA is a curator assumption. Adenylyl cyclase isoform unknown (GNAS->PKA 'causally upstream of'). Human osteoclast-like cell data (PMID:17535751) used H-7 (PKA+PKC inhibitor), partial block. CTR->Galphaq/11 not modelled (overexpression reconstitution only, PMID:8732687).

Activities in causal order:
1. hormone activity, enabled by CALCA [direct assay: PMID 1331173, PMID 35324283]
   input: CALCR [PMID 1331173, PMID 35324283]
   occurs in: extracellular region [PMID 1331173, PMID 18057382]
   part of: adenylate cyclase-activating G protein-coupled receptor signaling pathway (part of negative regulation of bone resorption) [PMID 11014233, PMID 35324283]
   directly positively regulates (+) step 2 (CALCR calcitonin receptor activity) [direct assay: PMID 1331173, PMID 17535751]

2. calcitonin receptor activity, enabled by CALCR [direct assay: PMID 17535751, PMID 35324283]
   input: GNAS [PMID 28437792, PMID 35324283]
   occurs in: plasma membrane (part of osteoclast) [PMID 1331173]
   part of: adenylate cyclase-activating G protein-coupled receptor signaling pathway (part of negative regulation of bone resorption) [PMID 28437792, PMID 35324283, PMID 7619207]
   directly positively regulates (+) step 3 (GNAS G protein activity) [direct assay: PMID 1331173, PMID 28437792]

3. G protein activity, enabled by GNAS [direct assay: PMID 10200251, PMID 17110384, PMID 28437792]
   occurs in: plasma membrane (part of osteoclast) [GO_REF:0000052, PMID 12135370]
   part of: adenylate cyclase-activating G protein-coupled receptor signaling pathway (part of negative regulation of bone resorption) [PMID 1331173, PMID 17110384, PMID 28437792]
   is causally upstream of, positive effect (+) step 4 (PRKACA cAMP-dependent protein kinase activity) [curator inference: PMID 12632184, PMID 8895334]

4. cAMP-dependent protein kinase activity, enabled by PRKACA [direct assay: PMID 11029056]
   occurs in: cytoplasm (part of osteoclast) [PMID 21812984]
   part of: negative regulation of bone resorption [PMID 12632184, PMID 14691681, PMID 8895334]
   is causally upstream of, negative effect (-) step 6 (plasma membrane proton-transporting V-type ATPase complex proton-transporting ATPase activity, rotational mechanism) [curator inference: PMID 12632184]; step 5 (SLC9A1 sodium:proton antiporter activity) [curator inference: PMID 12632184]

5. sodium:proton antiporter activity, enabled by SLC9A1 [direct assay: PMID 2536298]
   occurs in: plasma membrane (part of osteoclast) [PMID 15035633]
   part of: bone resorption [PMID 12632184]

6. proton-transporting ATPase activity, rotational mechanism, enabled by plasma membrane proton-transporting V-type ATPase complex [curator inference: PMID 12632184]
   occurs in: plasma membrane (part of osteoclast) [PMID 12632184]
   part of: bone resorption [PMID 31567691]

Gene products: CALCA, CALCR, GNAS, PRKACA, SLC9A1